Disease: Congenital tricuspid valve stenosis
KEGG disease H02602
Category: Congenital malformation

Congenital tricuspid valve stenosis is a rare congenital malformation characterized by narrowing of the tricuspid valve, which may restrict blood flow from the right atrium to the right ventricle. Congenital tricuspid valve stenosis is usually associated with other valvular abnormalities, and isolated stenosis is very rare.

Classification:
  Human diseases in ICD-11 classification > 20 Developmental anomalies > Structural developmental anomalies primarily affecting one body system > Structural developmental anomalies of the circulatory system > Structural developmental anomaly of heart or great vessels > LA87  Congenital anomaly of an atrioventricular valve or atrioventricular septum

Cross-references:
  ICD-11: LA87.01
  MeSH: D014264

References:
  Cohen ML et al. Congenital tricuspid valve stenosis with atrial septal defect and left anterior fascicular block. Clin Cardiol 13:497-9 (1990) PMID:2364584
  Cevasco M and Shekar PS. Surgical management of tricuspid stenosis. Ann Cardiothorac Surg 6:275-282 (2017) doi:10.21037/acs.2017.05.14
  Harris C et al. Tricuspid valve disease. Ann Cardiothorac Surg 6:294 (2017) doi:10.21037/acs.2017.05.01
